Curated chemical-gene interactions, Comparative Toxicogenomics Database
Organism: Rattus norvegicus

The compound binds to protein:
- Nr3c1 (PMID 2226332)

Interactions in context:
- Dithiothreitol inhibits the reaction [methyl methanethiosulfonate inhibits the reaction [the compound binds to NR3C1 protein]] (PMID 2226332)
- Dithiothreitol inhibits the reaction [sodium arsenite inhibits the reaction [the compound binds to NR3C1 protein]] (PMID 2226332)
- methyl methanethiosulfonate inhibits the reaction [the compound binds to NR3C1 protein] (PMID 2226332)
- NR3C1 protein binds to the compound (PMID 1597467)
- sodium arsenite inhibits the reaction [the compound binds to NR3C1 protein] (PMID 2226332)

Compound: dexamethasone 21-methanesulfonate (MeSH C031710)
